MNXR158727: Acyl Coenzyme A:Cholesterol O-Acyltransferase

Reaction: heptadecanoyl-CoA + cholesterol = CoA + Cholest-5-En-3B-Yl (Heptadecanoate)
Mass and charge balanced.

The same reaction in each source database:
- BiGG HMR_3635 (Acyl Coenzyme A:Cholesterol O-Acyltransferase): Coenzyme A + Cholest-5-En-3B-Yl (Heptadecanoate) = Chsterol c + Heptadecanoyl coa
- VMH HMR_3635: cholesterol + heptadecanoyl coa => Coenzyme A + Cholest-5-En-3B-Yl (Heptadecanoate)
